iCstr1197FB23 (BioModels MODEL2304270003): Thiamine metabolism
Organism: Corynebacterium striatum
4 reactions and 5 genes.

1. 1-deoxy-D-xylulose 5-phosphate synthase (DXPS), EC 2.2.1.7
   Glyceraldehyde 3-phosphate + H+ + Pyruvate -> CO2 + 1-deoxy-D-xylulose 5-phosphate  (default)
   Genes: I6J27_08630

2. Thiamine-phosphate diphosphorylase (TMPPP), EC 2.5.1.3
   2-Methyl-4-amino-5-hydroxymethylpyrimidine diphosphate + 4-Methyl-5-(2-phosphoethyl)-thiazole -> Diphosphate + Thiamin monophosphate  (default)
   Genes: I6J27_07825

3. Thiamine-phosphate kinase (TMPK), EC 2.7.4.16
   ATP + Thiamin monophosphate -> ADP + Thiamine diphosphate  (default)
   Genes: I6J27_10050

4. Thiamin pyrophosphatase (TDP), EC 3.6.1.-, 3.6.1.15
   H2O + Thiamine diphosphate -> H+ + Phosphate + Thiamin monophosphate  (default)
   Genes: I6J27_03350 or I6J27_05605